Is IL-6 a key cytokine target for therapy in COVID-19?
Is IL-6 a key cytokine target for therapy in COVID-19?. Simon A. Jones, et al. Nat Rev Immunol. 2021 Apr 13 :1-3. PMC8043092, F1

a | The figure depicts the three modes of IL-6 signalling and the biological outcomes associated with each that may be relevant to COVID-19. The biological significance of IL-6 trans-presentation requires further evaluation. b | Drugs targeting the IL-6 pathway can bind to IL-6 to stop interactions with IL-6 receptor (IL-6R) or gp130, target IL-6R to block IL-6 binding or target the IL-6–soluble IL-6R (sIL-6R) complex to inhibit trans-signalling.

Automatic matches of the figure's words to Homo sapiens gene names (unchecked): IL6, IL6R
